References for The Mitochondrial Protein Translocase (MPT) Family (TC 3.A.8)

Agarraberes, F.A. and J.F. Dice. (2001). Protein translocation across membranes. Biochim. Biophys. Acta 1513: 1-24.
Ahting, U., T. Waizenegger, W. Neupert, and D. Rapaport. (2005). Signal-anchored proteins follow a unique insertion pathway into the outer membrane of mitochondria. J. Biol. Chem. 280: 48-53.
Alder, N.N., J. Sutherland, A.I. Buhring, R.E. Jensen, and A.E. Johnson. (2008). Quaternary structure of the mitochondrial TIM23 complex reveals dynamic association between Tim23p and other subunits. Mol. Biol. Cell 19: 159-170.
Alder, N.N., R.E. Jensen, and A.E. Johnson. (2008). Fluorescence mapping of mitochondrial TIM23 complex reveals a water-facing, substrate-interacting helix surface. Cell 134: 439-450.
Araiso, Y., A. Tsutsumi, J. Qiu, K. Imai, T. Shiota, J. Song, C. Lindau, L.S. Wenz, H. Sakaue, K. Yunoki, S. Kawano, J. Suzuki, M. Wischnewski, C. Schütze, H. Ariyama, T. Ando, T. Becker, T. Lithgow, N. Wiedemann, N. Pfanner, M. Kikkawa, and T. Endo. (2019). Structure of the mitochondrial import gate reveals distinct preprotein paths. Nature. [Epub: Ahead of Print]
Araiso, Y., K. Imai, and T. Endo. (2020). Structural snapshot of the mitochondrial protein import gate. FEBS J. [Epub: Ahead of Print]
Bausewein, T., D.J. Mills, J.D. Langer, B. Nitschke, S. Nussberger, and W. Kühlbrandt. (2017). Cryo-EM Structure of the TOM Core Complex from Neurospora crassa. Cell 170: 693-700.e7.
Becker T., Gebert M., Pfanner N. and van der Laan M. (2009). Biogenesis of mitochondrial membrane proteins. Curr Opin Cell Biol. 21(4):484-93.
Becker, T., B. Guiard, N. Thornton, N. Zufall, D.A. Stroud, N. Wiedemann, and N. Pfanner. (2010). Assembly of the mitochondrial protein import channel: role of Tom5 in two-stage interaction of Tom40 with the SAM complex. Mol. Biol. Cell 21: 3106-3113.
Bihlmaier, K., N. Mesecke, N. Terziyska, M. Bien, K. Hell, and J.M. Herrmann. (2007). The disulfide relay system of mitochondria is connected to the respiratory chain. J. Cell Biol. 179: 389-395.
Bohnert, M., P. Rehling, B. Guiard, J.M. Herrmann, N. Pfanner, and M. van der Laan. (2010). Cooperation of stop-transfer and conservative sorting mechanisms in mitochondrial protein transport. Curr. Biol. 20: 1227-1232.
Botelho, S.C., M. Osterberg, A.S. Reichert, K. Yamano, P. Björkholm, T. Endo, G. von Heijne, and H. Kim. (2011). TIM23-mediated insertion of transmembrane α-helices into the mitochondrial inner membrane. EMBO. J. 30: 1003-1011.
Caumont-Sarcos, A., C. Moulin, L. Poinot, B. Guiard, M. van der Laan, and R. Ieva. (2020). Transmembrane Coordination of Preprotein Recognition and Motor Coupling by the Mitochondrial Presequence Receptor Tim50. Cell Rep 30: 3092-3104.e4.
Chacinska, A., M. Lind, A.E. Frazier, J. Dudek, C. Meisinger, A. Geissler, A. Sickmann, H.E. Meyer, K.N. Truscott, B. Guiard, N. Pfanner, and P. Rehling. (2005). Mitochondrial presequence translocase: switching between TOM tethering and motor recruitment involves Tim21 and Tim17. Cell 120: 817-829.
Chacinska, A., M. van der Laan, C.S. Mehnert, B. Guiard, D.U. Mick, D.P. Hutu, K.N. Truscott, N. Wiedemann, C. Meisinger, N. Pfanner, and P. Rehling. (2010). Distinct forms of mitochondrial TOM-TIM supercomplexes define signal-dependent states of preprotein sorting. Mol. Cell Biol. 30: 307-318.
Chacinska, A., N. Pfanner, and C. Meisinger. (2002). How mitochondria import hydrophilic and hydrophobic proteins. Trends Cell Biol. 12: 299-303.
Chacinska, A., S. Pfannschmidt, N. Wiedemann, V. Kozjak, L.K. Sanjuán Szklarz, A. Schulze-Specking, K.N. Truscott, B. Guiardi, C. Meisinger, and N. Pfanner. (2004). Essential role of Mia40 in import and assembly of mitochondrial intermembrane space proteins. EMBO J. 23: 3735-3746.
Chan, N.C. and T. Lithgow. (2007). The Peripheral Membrane Subunits of the SAM Complex Function Codependently in Mitochondrial Outer Membrane Biogenesis. Mol. Biol. Cell. 19(1):126-136.
Clements, A., D. Bursac, X. Gatsos, A.J. Perry, S. Civciristov, N. Celik, V.A. Likic, S. Poggio, C. Jacobs-Wagner, R.A. Strugnell, and T. Lithgow. (2009). The reducible complexity of a mitochondrial molecular machine. Proc. Natl. Acad. Sci. USA 106: 15791-15795.
Darden, C., J. Donkor, O. Korolkova, M.Y. Khan Barozai, and M. Chaudhuri. (2023). Distinct structural motifs are necessary for targeting and import of Tim17 in mitochondrion. bioRxiv.
Darden, C., J.E. Donkor, O. Korolkova, M.Y.K. Barozai, and M. Chaudhuri. (2024). Distinct structural motifs are necessary for targeting and import of Tim17 in mitochondrion. mSphere 9: e0055823.
De Marcos-Lousa, C., D.P. Sideris, and K. Tokatlidis. (2006). Translocation of mitochondrial inner-membrane proteins: conformation matters. Trends Biochem. Sci. 31: 259-267.
Dekker, P.J.T., F. Martin, A.C. Maarse, U. Bömer, H. Müller, B. Guiard, M. Meijer, J. Rassow, and N. Pfanner. (1997). The Tim core complex defines the number of mitochondrial translocation contact sites and can hold arrested preproteins in the absence of matrix Hsp70-Tim44. EMBO J. 16: 5408-5419.
Demishtein-Zohary, K., U. Günsel, M. Marom, R. Banerjee, W. Neupert, A. Azem, and D. Mokranjac. (2017). Role of Tim17 in coupling the import motor to the translocation channel of the mitochondrial presequence translocase. Elife 6:.
Diekert, K., G. Kispal, B. Guiard, and R. Lill. (1999). An internal targeting signal directing proteins into the mitochondrial intermembrane space. Proc. Natl. Acad. Sci. USA 96: 11752-11757.
Drwesh, L., B. Heim, M. Graf, L. Kehr, L. Hansen-Palmus, M. Franz-Wachtel, B. Macek, H. Kalbacher, J. Buchner, and D. Rapaport. (2022). A network of cytosolic (co)chaperones promotes the biogenesis of mitochondrial signal-anchored outer membrane proteins. Elife 11:.
Dukanovic, J. and D. Rapaport. (2011). Multiple pathways in the integration of proteins into the mitochondrial outer membrane. Biochim. Biophys. Acta. 1808: 971-980.
Dukanovic, J., K.S. Dimmer, N. Bonnefoy, K. Krumpe, and D. Rapaport. (2009). Genetic and functional interactions between the mitochondrial outer membrane proteins Tom6 and Sam37. Mol. Cell Biol. 29: 5975-5988.
Ellenrieder L., Martensson CU. and Becker T. (2015). Biogenesis of mitochondrial outer membrane proteins, problems and diseases. Biol Chem. 396(11):1199-213.
Endo T. and Yamano K. (2010). Transport of proteins across or into the mitochondrial outer membrane. Biochim Biophys Acta. 1803(6):706-14.
Endo, T., K. Yamano, and S. Kawano. (2011). Structural insight into the mitochondrial protein import system. Biochim. Biophys. Acta. 1808: 955-970.
Fielden, L.F., J.D. Busch, S.G. Merkt, I. Ganesan, C. Steiert, H.B. Hasselblatt, J.V. Busto, C. Wirth, N. Zufall, S. Jungbluth, K. Noll, J.M. Dung, L. Butenko, K. von der Malsburg, H.G. Koch, C. Hunte, M. van der Laan, and N. Wiedemann. (2023). Central role of Tim17 in mitochondrial presequence protein translocation. Nature. [Epub: Ahead of Print]
Gabriel, K., B. Egan, and T. Lithgow. (2003). Tom40, the import channel of the mitochondrial outer membrane, plays an active role in sorting imported proteins. EMBO J. 22: 2380-2386.
Geissler, A., A. Chacinska, K.N. Truscott, N. Wiedemann, K. Bradner, A. Sickmann, H.E. Meyer, C Meisinger, N. Pfanner, and P. Rehling. (2002). The mitochondrial presequence translocase: an essential role of Tim50 in directing preproteins to the import channel. Cell 111: 507-518.
Gomkale, R., L.D. Cruz-Zaragoza, I. Suppanz, B. Guiard, J. Montoya, S. Callegari, D. Pacheu-Grau, B. Warscheid, and P. Rehling. (2020). Defining the Substrate Spectrum of the TIM22 Complex Identifies Pyruvate Carrier Subunits as Unconventional Cargos. Curr. Biol. [Epub: Ahead of Print]
Grumbt, B., V. Stroobant, N. Terziyska, L. Israel, and K. Hell. (2007). Functional characterization of Mia40p, the central component of the disulfide relay system of the mitochondrial intermembrane space. J. Biol. Chem. 282(52): 37461-37470.
Gupta, A. and T. Becker. (2020). Mechanisms and pathways of mitochondrial outer membrane protein biogenesis. Biochim. Biophys. Acta. Bioenerg 1862: 148323. [Epub: Ahead of Print]
Harner, M., W. Neupert, and M. Deponte. (2011). Lateral release of proteins from the TOM complex into the outer membrane of mitochondria. EMBO. J. 30: 3232-3241.
Herrmann, J.M. (2003). Converting bacteria to organelles: evolution of mitochondrial protein sorting. Trends Microbiol. 11: 74-79.
Hill, K., K. Model, M.T. Ryan, K. Dietmeier, F. Martin, R. Wagner, and N. Pfanner. (1998). Tom40 forms the hydrophilic channel of the mitochondrial import pore for preproteins. Nature 395: 516-521.
Hofmann, S., U. Rothbauer, N. Mühlenbein, K. Baiker, K. Hell, and M.F. Bauer. (2005). Functional and mutational characterization of human MIA40 acting during import into the mitochondrial intermembrane space. J. Mol. Biol. 353: 517-528.
Hong, M.G., A. Alexeyenko, J.C. Lambert, P. Amouyel, and J.A. Prince. (2010). Genome-wide pathway analysis implicates intracellular transmembrane protein transport in Alzheimer disease. J Hum Genet 55: 707-709.
Hutu, D.P., B. Guiard, A. Chacinska, D. Becker, N. Pfanner, P. Rehling, and M. van der Laan. (2008). Mitochondrial protein import motor: differential role of tim44 in the recruitment of pam17 and j-complex to the presequence translocase. Mol. Biol. Cell 19: 2642-2649.
Ivanova, E., T.A. Jowitt, and H. Lu. (2008). Assembly of the mitochondrial Tim9-Tim10 complex: a multi-step reaction with novel intermediates. J. Mol. Biol. 375: 229-239.
Jackson, T.D., D.H. Hock, K.M. Fujihara, C.S. Palmer, A.E. Frazier, Y.C. Low, Y. Kang, C.S. Ang, N.J. Clemons, D.R. Thorburn, D.A. Stroud, and D. Stojanovski. (2021). The TIM22 complex mediates the import of sideroflexins and is required for efficient mitochondrial one-carbon metabolism. Mol. Biol. Cell 32: 475-491.
Kasmati, A.R., M. Töpel, R. Patel, G. Murtaza, and P. Jarvis. (2011). Molecular and genetic analyses of Tic20 homologues in Arabidopsis thaliana chloroplasts. Plant J. 66: 877-889.
Kerr, D., Z. Gong, T. Suwatthee, A. Luoma, S. Roy, R. Scarpaci, H.L. Hwang, J.M. Henderson, K.D. Cao, W. Bu, B. Lin, G.T. Tietjen, T.L. Steck, E.J. Adams, and K.Y.C. Lee. (2021). How Tim proteins differentially exploit membrane features to attain robust target sensitivity. Biophys. J. [Epub: Ahead of Print]
Klinger, A., V. Gosch, U. Bodensohn, R. Ladig, and E. Schleiff. (2019). The signal distinguishing between targeting of outer membrane β-barrel protein to plastids and mitochondria in plants. Biochim. Biophys. Acta. Mol. Cell Res 1866: 663-672.
Kumar, A., S.K. Matta, and P. D''Silva. (2020). Conserved regions of budding yeast Tim22 have a role in structural organization of the carrier translocase. J Cell Sci 133:.
Künkele, K.-P., P. Juin, C. Pompa, F.E. Nargang, J.-P. Henry, W. Neupert, R. Lill, and M. Thieffry. (1998). The isolated complex of the translocase of the outer membrane of mitochondria: characterization of the cation-selective and voltage-gated preprotein-conducting pore. J. Biol. Chem. 273: 31032-31039.
Kutik, S., D. Stojanovski, L. Becker, T. Becker, M. Meinecke, V. Krüger, C. Prinz, C. Meisinger, B. Guiard, R. Wagner, N. Pfanner, and N. Wiedemann. (2008). Dissecting membrane insertion of mitochondrial β-barrel proteins. Cell 132: 1011-1024.
Lackey SW., Taylor RD., Go NE., Wong A., Sherman EL. and Nargang FE. (2014). Evidence supporting the 19 beta-strand model for Tom40 from cysteine scanning and protease site accessibility studies. J Biol Chem. 289(31):21640-50.
Lee, J., B. Moon, D.W. Lee, and I. Hwang. (2023). Translation rate underpins specific targeting of N-terminal transmembrane proteins to mitochondria. J Integr Plant Biol 65: 1505-1520.
Lee, S., H. Lee, S. Yoo, R. Ieva, M. van der Laan, G. von Heijne, and H. Kim. (2020). The Mgr2 subunit of the TIM23 complex regulates membrane insertion of marginal stop-transfer signals in the mitochondrial inner membrane. FEBS Lett. 594: 1081-1087.
Leuenberger, D., N.A. Bally, G. Schatz, and C.M. Koehler. (1999). Different import pathways through the mitochondrial intermembrane space for inner membrane proteins. EMBO J. 18: 4816-4822.
Lister, R., C. Carrie, O. Duncan, L.H. Ho, K.A. Howell, M.W. Murcha, and J. Whelan. (2007). Functional definition of outer membrane proteins involved in preprotein import into mitochondria. Plant Cell 19: 3739-3759.
Maćasev, D., J. Whelan, E. Newbigin, M.C. Silva-Filho, T.D. Mulhern, and T. Lithgow. (2004). Tom22'', an 8-kDa trans-site receptor in plants and protozoans, is a conserved feature of the TOM complex that appeared early in the evolution of eukaryotes. Mol Biol Evol 21: 1557-1564.
Malhotra K., Sathappa M., Landin JS., Johnson AE. and Alder NN. (2013). Structural changes in the mitochondrial Tim23 channel are coupled to the proton-motive force. Nat Struct Mol Biol. 20(8):965-72.
Matta, S.K., G. Pareek, K. Bankapalli, A. O, and P. D''Silva. (2016). Role of Tim17 transmembrane regions in regulating the architecture of presequence translocase and mtDNA stability. Mol. Cell Biol. [Epub: Ahead of Print]
Meier, S., W. Neupert, and J.M. Herrmann. (2005). Conserved N-terminal negative charges in the Tim17 subunit of the TIM23 translocase play a critical role in the import of preproteins into mitochondria. J. Biol. Chem. 280: 7777-7785.
Melin, J., C. Schulz, L. Wrobel, O. Bernhard, A. Chacinska, O. Jahn, B. Schmidt, and P. Rehling. (2014). Presequence recognition by the tom40 channel contributes to precursor translocation into the mitochondrial matrix. Mol. Cell Biol. 34: 3473-3485.
Melin, J., M. Kilisch, P. Neumann, O. Lytovchenko, R. Gomkale, A. Schendzielorz, B. Schmidt, T. Liepold, R. Ficner, O. Jahn, P. Rehling, and C. Schulz. (2015). A presequence-binding groove in Tom70 supports import of Mdl1 into mitochondria. Biochim. Biophys. Acta. 1853: 1850-1859.
Mokranjac, D., A. Berg, A. Adam, W. Neupert, and K. Hell. (2007). Association of the Tim14.Tim16 subcomplex with the TIM23 translocase is crucial for function of the mitochondrial protein import motor. J. Biol. Chem. 282: 18037-18045.
Mokranjac, D., M. Sichting, W. Neupert, and K. Hell. (2003). Tim14, a novel key component of the import motor of the TIM23 protein translocase of mitochondria. EMBO J. 22: 4945-4956.
Mokranjac, D., S.A. Paschen, C. Kozany, H. Prokisch, S.C. Hoppins, F.E. Nargang, W. Neupert, and K. Hell. (2003). Tim50, a novel component of the TIM23 preprotein translocase of mitochondria. EMBO J. 22: 816-825.
Mokranjac, D., Sichting, M., Popov-Celeketic, D., Berg, A., Hell, K., and Neupert, W. (2005). The import motor of the yeast mitochondrial TIM23 preprotein translocase contains two different J proteins, Tim14 and Mdj2. J. Biol. Chem. 280: 31608-31614.
Neupert, W. (1997). Protein import into mitochondria. Annu. Rev. Biochem. 66: 863-917.
Novikova, I.N., E.V. Potapova, V.V. Dremin, A.V. Dunaev, and A.Y. Abramov. (2022). Laser-induced singlet oxygen selectively triggers oscillatory mitochondrial permeability transition and apoptosis in melanoma cell lines. Life Sci 304: 120720.
Ornelas, P., T. Bausewein, J. Martin, N. Morgner, S. Nussberger, and W. Kühlbrandt. (2023). Two conformations of the Tom20 preprotein receptor in the TOM holo complex. Proc. Natl. Acad. Sci. USA 120: e2301447120.
Pareek G., Krishnamoorthy V. and D'Silva P. (2013). Molecular insights revealing interaction of Tim23 and channel subunits of presequence translocase. Mol Cell Biol. 33(23):4641-59.
Peixoto, P.M., F. Graña, T.J. Roy, C.D. Dunn, M. Flores, R.E. Jensen, and M.L. Campo. (2007). Awaking TIM22, a dynamic ligand-gated channel for protein insertion in the mitochondrial inner membrane. J. Biol. Chem. 282: 18694-18701.
Popov-Čeleketić, D., K. Waegemann, K. Mapa, W. Neupert, and D. Mokranjac. (2011). Role of the import motor in insertion of transmembrane segments by the mitochondrial TIM23 complex. EMBO Rep 12: 542-548.
Popov-Celeketić, J., T. Waizenegger, and D. Rapaport. (2008). Mim1 functions in an oligomeric form to facilitate the integration of Tom20 into the mitochondrial outer membrane. J. Mol. Biol. 376(3): 671-680.
Poynor, M., R. Eckert, and S. Nussberger. (2008). Dynamics of the preprotein translocation channel of the outer membrane of mitochondria. Biophys. J. 95: 1511-1522.
Qian, X., M. Gebert, J. Höpker, M. Yan, J. Li, N. Wiedemann, M. van der Laan, N. Pfanner, and B. Sha. (2011). Structural basis for the function of Tim50 in the mitochondrial presequence translocase. J. Mol. Biol. 411: 513-519.
Rada, P., P. Doležal, P.L. Jedelský, D. Bursac, A.J. Perry, M. Šedinová, K. Smíšková, M. Novotný, N.C. Beltrán, I. Hrdý, T. Lithgow, and J. Tachezy. (2011). The core components of organelle biogenesis and membrane transport in the hydrogenosomes of Trichomonas vaginalis. PLoS One 6: e24428.
Rampelt, H., I. Sucec, B. Bersch, P. Horten, I. Perschil, J.C. Martinou, M. van der Laan, N. Wiedemann, P. Schanda, and N. Pfanner. (2020). The mitochondrial carrier pathway transports non-canonical substrates with an odd number of transmembrane segments. BMC Biol 18: 2.
Rapaport, D. (2002). Biogenesis of the mitochondrial TOM complex. Trends Biochem. Sci. 27: 191-197.
Rehling, P., K. Brandner, and N. Pfanner. (2004). Mitochondrial import and the twin-pore translocase. Nature Rev. 5: 519-530.
Rehling, P., K. Model, K. Bradner, P. Kovermann, A. Sickmann, H.E. Meyer, W. Kühlbrandt, R. Wagner, K.N. Truscott, and N. Pfanner. (2003). Protein insertion into the mitochondrial inner membrane by a twin-pore translocase. Science 299: 1747-1751.
Rout, S., S. Oeljeklaus, A. Makki, J. Tachezy, B. Warscheid, and A. Schneider. (2021). Determinism and contingencies shaped the evolution of mitochondrial protein import. Proc. Natl. Acad. Sci. USA 118:.
Ryan, M., H. Müller, and N. Pfanner. (1999). Functional staging of ADP/ATP carrier translocation across the outer mitochondrial membrane. J. Biol. Chem. 274: 20619-20627.
Sayyed, U.M.H. and R. Mahalakshmi. (2022). Mitochondrial protein translocation machinery: From TOM structural biogenesis to functional regulation. J. Biol. Chem. 298: 101870. [Epub: Ahead of Print]
Schatz, G. (1996). The protein import system of mitochondria. J. Biol. Chem. 271: 31763-31766.
Schendzielorz, A.B., P. Bragoszewski, N. Naumenko, R. Gomkale, C. Schulz, B. Guiard, A. Chacinska, and P. Rehling. (2018). Motor recruitment to the TIM23 channel's lateral gate restricts polypeptide release into the inner membrane. Nat Commun 9: 4028.
Sekine, S., C. Wang, D.P. Sideris, E. Bunker, Z. Zhang, and R.J. Youle. (2019). Reciprocal Roles of Tom7 and OMA1 during Mitochondrial Import and Activation of PINK1. Mol. Cell 73: 1028-1043.e5.
Shalata, A., A. Saada, M. Mahroum, Y. Hadid, C. Furman, Z.E. Shalata, R.J. Desnick, A. Lorber, A. Khoury, A. Higazi, A. Shaag, V. Barash, R. Spiegel, E. Vlodavsky, P. Rustin, S. Pietrokovski, I. Manov, D. Gieger, G. Tal, A. Salzberg, and H. Mandel. (2025). Sengers syndrome caused by biallelic TIMM29 variants and RNAi silencing in Drosophila orthologue recapitulates the human phenotype. Hum Genomics 19: 21.
Sherman, E.L., R.D. Taylor, N.E. Go, and F.E. Nargang. (2006). Effect of mutations in Tom40 on stability of the translocase of the outer mitochondrial membrane (TOM) complex, assembly of Tom40, and import of mitochondrial preproteins. J. Biol. Chem. 281: 22554-22565.
Song, P., Y. Guan, X. Chen, C. Wu, A. Qiao, H. Jiang, Q. Li, Y. Huang, W. Huang, M. Xu, O. Niemtiah, C. Yuan, W. Li, L. Zhou, Z. Xiao, S. Pan, and Y. Hu. (2021). Frameshift mutation of gene in mouse leads to an abnormal mitochondrial structure in the brain, correlating with hearing and memory impairment. J Med Genet 58: 619-627.
Sučec, I., Y. Wang, O. Dakhlaoui, K. Weinhäupl, T. Jores, D. Costa, A. Hessel, M. Brennich, D. Rapaport, K. Lindorff-Larsen, B. Bersch, and P. Schanda. (2020). Structural basis of client specificity in mitochondrial membrane-protein chaperones. Sci Adv 6:.
Suzuki, H., T. Kadowaki, M. Maeda, H. Sasaki, J. Nabekura, M. Sakaguchi, and K. Mihara. (2004). Membrane-embedded C-terminal segment of rat mitochondrial TOM40 constitutes protein-conducting pore with enriched βstructure. J. Biol. Chem. 279: 50619-50629.
Tarasenko, T.A., K.D. Elizova, V.I. Tarasenko, M.V. Koulintchenko, and Y.M. Konstantinov. (2023). Inactivation of the TIM complex components leads to a decrease in the level of DNA import into Arabidopsis mitochondria. Vavilovskii Zhurnal Genet Selektsii 27: 971-979.
Teng, Y.S., Y.S. Su, L.J. Chen, Y.J. Lee, I. Hwang, and H.M. Li. (2006). Tic21 is an essential translocon component for protein translocation across the chloroplast inner envelope membrane. Plant Cell 18: 2247-2257.
Thornton, N., D.A. Stroud, D. Milenkovic, B. Guiard, N. Pfanner, and T. Becker. (2010). Two Modular Forms of the Mitochondrial Sorting and Assembly Machinery Are Involved in Biogenesis of α-Helical Outer Membrane Proteins. J. Mol. Biol. 396: 540-549.
Ting SY., Schilke BA., Hayashi M. and Craig EA. (2014). Architecture of the TIM23 inner mitochondrial translocon and interactions with the matrix import motor. J Biol Chem. 289(41):28689-96.
Truscott, K.N., P. Kovermann, A. Geissler, A. Merlin, M. Meijer, A.J. Driessen, J. Rassow, N. Pfanner, and R. Wagner. (2001). A presequence- and voltage-sensitive channel of the mitochondrial preprotein translocase formed by Tim23. Nat Struct Biol 8: 1074-1082.
Truscott, K.N., W. Voos, A.E. Frazier, M. Lind, Y. Li, A. Geissler, J. Dudek, H. Müller, A. Sickmann, H.E. Meyer, C. Meisinger, B. Guiard, P. Rehling, and N. Pfanner. (2003). A J-protein is an essential subunit of the presequence translocase-associated protein import motor of mitochondria. J. Cell Biol. 163: 707-713.
Tucker, K. and E. Park. (2019). Cryo-EM structure of the mitochondrial protein-import channel TOM complex at near-atomic resolution. Nat Struct Mol Biol 26: 1158-1166.
Valpadashi, A., S. Callegari, A. Linden, P. Neumann, R. Ficner, H. Urlaub, M. Deckers, and P. Rehling. (2021). Defining the architecture of the human TIM22 complex by chemical crosslinking. FEBS Lett. 595: 157-168.
van der Laan M., Hutu DP. and Rehling P. (2010). On the mechanism of preprotein import by the mitochondrial presequence translocase. Biochim Biophys Acta. 1803(6):732-9.
Van der Laan, M., M. Meinecke, J. Dudek, D.P. Hutu, M. Lind, I. Perschil, B. Guiard, R. Wagner, N. Pfanner, and P. Rehling. (2007). Motor-free mitochondrial presequence translocase drives membrane integration of preproteins. Nat. Cell Biol. 9: 1152-1159.
von Känel, C., S. Oeljeklaus, C. Wenger, P. Stettler, A. Harsman, B. Warscheid, and A. Schneider. (2024). Intermembrane space-localized TbTim15 is an essential subunit of the single mitochondrial inner membrane protein translocase of trypanosomes. Mol. Microbiol. 121: 1112-1126.
Wagner, K., N. Gebert, B. Guiard, K. Brandner, K.N. Truscott, N. Wiedemann, N. Pfanner, and P. Rehling. (2008). The assembly pathway of the mitochondrial carrier translocase involves four preprotein translocases. Mol. Cell Biol. 28: 4251-4260.
Walsh, S. and C.M. Koehler. (2008). Gazing at translocation in the mitochondrion. Cell 134: 382-383.
Walther, D.M. and D. Rapaport. (2009). Biogenesis of mitochondrial outer membrane proteins. Biochim. Biophys. Acta. 1793: 42-51.
Wang, Y., S.R. Law, A. Ivanova, O. van Aken, S. Kubiszewski-Jakubiak, V. Uggalla, M. van der Merwe, O. Duncan, R. Narsai, J. Whelan, and M.W. Murcha. (2014). The mitochondrial protein import component, TRANSLOCASE OF THE INNER MEMBRANE17-1, plays a role in defining the timing of germination in Arabidopsis. Plant Physiol. 166: 1420-1435.
Wiedemann, N., A.E. Frazier, and N. Pfanner. (2004). The protein import machinery of mitochondria. J. Biol. Chem. 279: 14473-14476.
Wiedemann, N., M. van der Laan, D.P. Hutu, P. Rehling, and N. Pfanner. (2007). Sorting switch of mitochondrial presequence translocase involves coupling of motor module to respiratory chain. J. Cell Biol. 179: 1115-1122.
Wrobel, L., A.M. Sokol, M. Chojnacka, and A. Chacinska. (2016). The presence of disulfide bonds reveals an evolutionarily conserved mechanism involved in mitochondrial protein translocase assembly. Sci Rep 6: 27484.
Wunderlich, J. (2022). Updated List of Transport Proteins in. Front Cell Infect Microbiol 12: 926541.
Yamamoto, H., M. Esaki, T. Kanamori, Y. Tamura, S. Nishikawa, and T. Endo. (2002). Tim50 is a subunit of the TIM23 complex that links protein translocation across the outer and inner mitochondrial membranes. Cell 111: 519-528.
Yamano, K., D. Ishikawa, M. Esaki, and T. Endo. (2005). The phosphate carrier has an ability to be sorted to either the TIM22 pathway or the TIM23 pathway for its import into yeast mitochondria. J. Biol. Chem. 280: 10011-10017.